A KEGG ortholog group

## Diseases
Long QT syndrome (H00720)

## Functional classification
KEGG Orthology (KO) > Brite Hierarchies > Protein families: metabolism > Protein phosphatases and associated proteins
KEGG Orthology (KO) > Brite Hierarchies > Protein families: genetic information processing > Chromosome and associated proteins
Protein phosphatases and associated proteins > Protein serine/threonine phosphatases > Phosphoprotein phosphatases (PPPs) > Protein phosphatase-1 > PP1-interacting proteins (PIPs)
Chromosome and associated proteins > Eukaryotic type > Centrosome formation proteins > Kinases and associated factors > Kinase associated protein

This ortholog is A-kinase anchor protein 9.
KEGG ortholog K16551
Symbol: AKAP9, AKAP350

## Genes in model organisms
Homo sapiens (human): AKAP9
Mus musculus (house mouse): Akap9
Rattus norvegicus (rat): Akap9
Danio rerio (zebrafish): akap9

## Cross-references
GO: 0034237

## References
Schmidt PH et al. AKAP350, a multiply spliced protein kinase A-anchoring protein associated with centrosomes. J Biol Chem 274:3055-66 (1999) PMID:9915845
Larocca MC et al. AKAP350 interaction with cdc42 interacting protein 4 at the Golgi apparatus. Mol Biol Cell 15:2771-81 (2004) doi:10.1091/mbc.E03-10-0757
